Text mining of the figure suggests these Homo sapiens genes: MTRR, DHFR, MTHFR, HLA-DRB1

Caption: Simplified scheme for one-carbon metabolism. THF, tetrahydrofolate; DHF, dihydrofolate; RFC, reduced folate carrier; hFR, human folate receptor; MTHFR, 5,10-methylenetetrahydrofolate reductase; DHFR, dihydrofolate reductase; Met, methionine; Hcy, homocysteine; SHMT, serine-hydroxy-methyltransferase; MS, methionine synthase; TS, thymidylate synthase; MT, methyltransferases (enzymes of this pathway are depicted as unshaded boxes, substrates are shown in unshaded ovoid shapes whereas shaded boxes represent biosynthetic/biochemical pathways and shaded cylinders stand for membrane receptors/transporters).
Paper: Folic acid, one-carbon metabolism & childhood cancer. Nirmalya Roy Moulik, et al. Indian J Med Res. 2017 Aug;146(2):163-174. PMC5761026, F1
Pathway figure: Simplified scheme for one-carbon metabolism
